EC 3.1.6.9: chondro-4-sulfatase

Class: Hydrolases (EC 3.-.-.-) > Acting on ester bonds (EC 3.1.-.-) > Sulfuric ester hydrolases (EC 3.1.6.-)
Reaction catalysed:
- 4-deoxy-beta-D-gluc-4-enuronosyl-(1->3)-N-acetyl-D-galactosamine 4-sulfate + H2O = 4-deoxy-beta-D-gluc-4-enuronosyl-(1->3)-N-acetyl-D-galactosamine + sulfate + H(+)
Rhea reactions: 4-deoxy-beta-D-gluc-4-enuronosyl-(1->3)-N-acetyl-D-galactosamine 4-sulfate + H2O = 4-deoxy-beta-D-gluc-4-enuronosyl-(1->3)-N-acetyl-D-galactosamine + sulfate + H(+) (RHEA:11444)
Comments:
- Also acts on the saturated analog but not on higher oligosaccharides, nor any 6-sulfates.
